Organism: Homo sapiens
Source: DisGeNet, disease

Members (2):
MIR17HG, MYCN

Category: Oculodigitoesophagoduodenal syndrome